Arabidopsis thaliana: enzymatic reactions outside pathways, EC 2.6

Source: AraCyc

Reactions:
- L-ornithine + 2-oxoglutarate <=> L-glutamate + L-glutamate-5-semialdehyde (EC 2.6.1.13; ORNITHINE-GLU-AMINOTRANSFORASE-RXN)
   enzyme: ornithine-δ-aminotransferase, encoded by δ-OAT (AT5G46180.1); located in mitochondrion; evidence: computational, experimental, PMID 18419821, 9576796
- L-tyrosine + pyruvate <=> 4-hydroxyphenylpyruvate + L-alanine (EC 2.6.1.58; RXN3O-4157)
   enzyme: L-tyrosine:pyruvate aminotransferase, encoded by TAA1 (AT1G70560.1); Km L-tyrosine 4960 µM; evidence: experimental, PMID 18394996
- (3R)-3-hydroxy-2-oxo-4 phosphonooxybutanoate + L-glutamate <=> 4-phospho-hydroxy-L-threonine + 2-oxoglutarate (EC 2.6.1.52; PSERTRANSAMPYR-RXN)
   enzyme: phosphoserine transaminase, encoded by AT2G17630.1, AT4G35630.1; evidence: computational
- an aromatic amino acid + 2-oxoglutarate <=> an aromatic 2-oxo-acid + L-glutamate (EC 2.6.1.57; 2.6.1.57-RXN)
   enzyme: aromatic-amino-acid transaminase, encoded by ACS12 (AT5G51690.1); evidence: experimental, PMID 12968022
- L-ornithine + a 2-oxo carboxylate <=> a proteinogenic amino acid + L-glutamate-5-semialdehyde (EC 2.6.1.13; ORNITHINE--OXO-ACID-AMINOTRANSFERASE-RXN)
   enzyme: ornithine-δ-aminotransferase, encoded by δ-OAT (AT5G46180.1); located in mitochondrion
- 2-oxoglutarate + D-alanine <=> D-glutamate + pyruvate (EC 2.6.1.21; D-ALANINE-AMINOTRANSFERASE-RXN)
   enzyme: D-amino acid transaminase, encoded by ADCL (AT5G57850.1); located in chloroplast; evidence: computational
- L-arogenate + oxaloacetate <=> prephenate + L-aspartate (EC 2.6.1.78; PREPHENATE-ASP-TRANSAMINE-RXN)
   enzyme: aspartate-prephenate aminotransferase, encoded by AT2G22250.2; located in plastid; evidence: computational
- 4-aminobutanoate + glyoxylate <=> succinate semialdehyde + glycine (EC 2.6.1.96; RXN-13328)
   enzyme: late4-aminobutyrate--glyoxy transaminase, encoded by POP2 (AT3G22200.2); evidence: computational
- pyruvate + L-serine <=> L-alanine + hydroxypyruvate (EC 2.6.1.51; SERINE--PYRUVATE-AMINOTRANSFERASE-RXN)
   enzyme: serine:pyruvate transaminase, encoded by AGT1 (AT2G13360.1); located in peroxisome; evidence: experimental, PMID 11309139
